Caption: Schematic representation of Ire1 signaling. Binding immunoglobulin protein (BiP) binds Ire1 luminal domain and maintains it in a monomeric inactive form. In stressed cells, BiP is recruited to misfolded proteins and Ire1 is activated following conformational changes induced by dimerization of monomers in the plane of the membrane and trans-autophosphorylation. Higher order oligomers, which might form upon additional stress stimuli, reinforce Ire1 RNase activity. Activated Ire1 mediates the splicing of Xbp1 mRNA in higher eukaryotes (or Hac1 in yeast). Splicing of the intron from the Xbp1 transcript results in a frame-shift and the production of a potent transcription factor, Xbp1-spliced, that regulates many UPR target genes to promote protein folding in the ER lumen, ER-associated degradation (ERAD) of misfolded proteins and ER biogenesis. Ire1 can also act by alternative pathways; phosphorylated Ire1 associates with TRAF2 and activates the JNK pathway via ASK1. In the regulated Ire1 dependent decay (RIDD) pathway, Ire1 degrades mRNAs localized to the ER membrane through its RNase activity leading to a reduction in the amount of proteins imported into the ER lumen.
Paper: Physiological roles of regulated Ire1 dependent decay. Dina S. Coelho, et al. Front Genet. 2014;5:76. PMC3997004, F1
Pathway figure: Schematic representation of Ire1 signaling
